Tiparp (MGI:MGI:2159210)
GO-CAM causal activity model. Organism: Mus musculus, Homo sapiens.

Annotated activities:
- Tiparp has NAD+ poly-ADP-ribosyltransferase activity [direct assay: PMID 23275542]
- Tiparp has cis-regulatory region sequence-specific DNA binding [sequence orthology: PMID 23275542]
- Tiparp acts causally upstream of or within platelet-derived growth factor receptor signaling pathway [mutant phenotype: PMID 17143286]
- Tiparp acts causally upstream of or within female gonad development [mutant phenotype: PMID 19056881]
- Tiparp acts causally upstream of or within androgen metabolic process [mutant phenotype: PMID 19056881]
- Tiparp acts causally upstream of or within vasculogenesis [mutant phenotype: PMID 17143286]
- Tiparp acts causally upstream of or within hemopoiesis [mutant phenotype: PMID 17143286]
- Tiparp acts causally upstream of or within skeletal system morphogenesis [mutant phenotype: PMID 17143286]
- Tiparp acts causally upstream of or within estrogen metabolic process [mutant phenotype: PMID 19056881]
- Tiparp acts causally upstream of or within post-embryonic development [mutant phenotype: PMID 17143286]
- Tiparp acts causally upstream of or within smooth muscle tissue development [mutant phenotype: PMID 17143286]
- Tiparp acts causally upstream of or within kidney development [mutant phenotype: PMID 17143286]
- Tiparp acts causally upstream of or within obsolete cellular response to organic cyclic compound [sequence orthology: PMID 23275542]
- Tiparp acts causally upstream of or within face morphogenesis [mutant phenotype: PMID 17143286]
- Tiparp acts causally upstream of or within metabolic process [mutant phenotype: PMID 17143286]
- Tiparp acts causally upstream of or within negative regulation of gene expression [sequence orthology: PMID 23275542]
- Tiparp acts causally upstream of or within positive regulation of protein catabolic process [sequence orthology: PMID 23275542]
- Tiparp acts causally upstream of or within roof of mouth development [mutant phenotype: PMID 17143286]
- Tiparp acts causally upstream of or within excretion [mutant phenotype: PMID 17143286]
Other statements:
- Tiparp (located in nucleus) [sequence orthology: PMID 23275542]